ent-pimara-9(11),15-diene synthase
Rhea reaction RHEA:25544

Enzyme classification: EC 4.2.3.31, ent-pimara-9(11),15-diene synthase
Equation: ent-copalyl diphosphate = ent-pimara-9(11),15-diene + diphosphate
Left side:
- ent-copalyl diphosphate [5β,9α,10α-labda-8(20),13-dien-15-yl diphosphate(3−)]: CHEBI:58553; formula C20H33O7P2, charge -3; SMILES C=C1CC[C@@H]2C(C)(C)CCC[C@@]2(C)[C@@H]1CC/C(C)=C/COP(=O)([O-])OP(=O)([O-])[O-]
Right side:
- ent-pimara-9(11),15-diene: CHEBI:50064; formula C20H32, charge 0; SMILES C=C[C@@]1(C)CC=C2[C@@H](CC[C@@H]3C(C)(C)CCC[C@@]23C)C1
- diphosphate [diphosphate(3−)]: CHEBI:33019; formula HO7P2, charge -3; SMILES O=P([O-])([O-])OP(=O)([O-])O
Reaction SMILES (left to right): [H][C@]12CCC(=C)[C@@H](CC/C(C)=C/COP(=O)([O-])OP(=O)([O-])[O-])[C@]1(C)CCCC2(C)C>>[H][C@@]12CC[C@]3([H])C(C)(C)CCC[C@@]3(C)C1=CC[C@](C)(C=C)C2.O=P([O-])([O-])OP(=O)([O-])O
Status: approved, chemically balanced.
Gene Ontology function: GO:0052674 ent-pimara-9(11),15-diene synthase activity
Cross-references: MetaCyc RXN-9299; KEGG R09681

Enzymes curated in Swiss-Prot (1 proteins, 1 organisms):
- Streptomyces sp. (strain KO-3988): Ent-pimara-9(11),15-diene synthase (Q5KSN4; experimental; PMID:17148547)

Literature: PMID:17148547
